MNXR165178: reaction in the MetaNetX namespace

Reaction: deslanoside + an oxidized flavin + H2O = a reduced flavin + O2 + purpurea glycoside A
Not balanced or not checked.
EC numbers: 1.14.14.M45

The same reaction in each source database:
- MetaCyc RXN-20969: purpurea glycoside A + a reduced [NADPH-hemoprotein reductase] + dioxygen => deacetyl-lanatoside C + an oxidized [NADPH-hemoprotein reductase] + H2O
